MNXR115500: limulus clotting factor B

Reaction: active clotting enzyme (MNXM15694) = limulus proclotting enzyme (MNXM19064) + H2O (WATER)
Not balanced or not checked.
Compounds:
- active clotting enzyme (MNXM15694; metacycM:Active-Clotting-Enzyme)
- limulus proclotting enzyme (MNXM19064; metacycM:limulus-proclotting-enzyme)
- H2O (WATER; mnx:WATER), H2O, charge 0, SMILES [H]O[H]
EC numbers: 3.4.21.85 (limulus clotting factor B)

The same reaction in each source database:
- MetaCyc 3.4.21.85-RXN: limulus proclotting enzyme + H2O => active clotting enzyme
- ModelSEED rxn18111 (limulus clotting factor B; 3.4.21.85-RXN.c): H2O + limulus-proclotting-enzyme = Active-Clotting-Enzyme
